CTNNA1: pathway-derived functional interactions
Reactome functional interaction network. Organism: Homo sapiens.

- CTNNA1 acts on [activation, same complex, same reaction] FER.
- CTNNA1 acts on [activation, shared input] RHOA.
- CTNNA1 acts on [activation] ACTN1, AJUBA, CTTN, DLG1, EFNA1, ENAH, EPHA2, EXOC3, EXOC4, FGF6, FGFR1, FMN1, GJA1, GRIA2, KIFC3, MGAT3, MYO6, PIK3CA, PIK3R1, PIP5K1A, PIP5K1C, PLEKHA7, PTPN11, PTPRJ, STX4, TJP1, VASP, VCL, ZYX.
- CTNNA1 acts on and is acted on by [activation] SRC.
- CTNNA1 inhibits (-) [inhibition, shared input] IGF1R.
- CTNNA1 inhibits (-) [inhibition] HGF, IGF1.
- CTNNA1 inhibits (-) and is acted on by [activation, inhibition, shared input] MET.
- CTNNA1 inhibits (-) and is acted on by [activation, inhibition] EGF.
- CTNNA1 inhibits and is inhibited by (-) [inhibition, same complex, shared input] CDC42.
- CTNNA1 is acted on by [activation, catalysis] MMP7.
- CTNNA1 is acted on by [activation, inhibition] EGFR.
- CTNNA1 is acted on by [activation, same complex, shared input] ABL1.
- CTNNA1 is acted on by [activation, same reaction] AFDN, NECTIN2.
- CTNNA1 is acted on by [activation] ADAM10, BDNF, CABLES1, DNM2, FYN, GDNF, GFRA1, GNA12, GNA13, MEP1B, MMP3, NECTIN1, NTRK2, PTPN1, RAB5A, RAP1A, RAP1B, RET, ROBO1, SLIT1.
- CTNNA1 is acted on by [catalysis] ADAM17, MAP2K6, MMP1, MMP13, MMP14, MMP15, MMP16, MMP19, MMP2, MMP20, MMP21, MMP23B, MMP24, MMP25, MMP27, MMP8, MMP9, PAK1, PAK2, PAK3.
- CTNNA1 is acted on by [expression control] EP300, HDAC2, JUNB, JUND, MYC, TAL1.
- CTNNA1 is functionally linked, without direction, to [activation, inhibition] RAC1.
- CTNNA1 is functionally linked, without direction, to [same complex, shared input] AXIN1, BNIP2, BOC, CDH1, CDH10, CDH11, CDH12, CDH13, CDH15, CDH17, CDH18, CDH19, CDH2, CDH24, CDH3, CDH4, CDH5, CDH6, CDH7, CDH8, CDH9, CDON, CTNNB1, CTNND1, ITGAE, ITGB7, JUP, KDR, LIMA1, LRP5, MAPK11, MAPK12, MAPK14, MEN1, SPAG9, VEGFA.
- CTNNA1 is functionally linked, without direction, to [same complex] ACTA1, ACTA2, ACTB, ACTBL2, ACTC1, ACTG1, ACTG2, ACTR2, CDH16, CDH20, CDH22, CDH23, CDHR1, CDHR2, CELSR1, CELSR2, CELSR3, DCHS1, F2RL2, FAT1, FAT2, NUMB, PARD6A, PCDH1, PCDH10, PCDH11X, PCDH11Y, PCDH12, PCDH15, PCDH20, PCDH7, PCDH8, PCDH9, PCDHA1, PCDHA10, PCDHA11, PCDHA12, PCDHA13, PCDHA2, PCDHA3, PCDHA4, PCDHA5, PCDHA6, PCDHA7, PCDHA8, PCDHA9, PCDHAC1, PCDHAC2, PCDHB1, PCDHB10, PCDHB11, PCDHB12, PCDHB13, PCDHB14, PCDHB15, PCDHB16, PCDHB2, PCDHB3, PCDHB4, PCDHB5, PCDHB6, PCDHB7, PCDHB8, PCDHGA1, PCDHGA10, PCDHGA11, PCDHGA12, PCDHGA2, PCDHGA3, PCDHGA5, PCDHGA6, PCDHGA7, PCDHGA8, PCDHGB1, PCDHGB2, PCDHGB4, PCDHGB6, PCDHGB7, PCDHGC3, PCDHGC4, PCDHGC5, PRKCI, PRKCZ.
- CTNNA1 is functionally linked, without direction, to [same reaction] DCTN1, KIF5B, MAPRE1.
- CTNNA1 is functionally linked, without direction, to [shared input] IGF2.
- CTNNA1 is inhibited by (-) [inhibition, same complex, shared input] IQGAP1.
- CTNNA1 is inhibited by (-) [inhibition] IQGAP2, IQGAP3.